Organism: Homo sapiens
Source: CORUM
Cell line: HEK 293 cells
Purification: fluorescent resonance energy transfer
Reference: PMID 20831885

Subunits (2):
- DRD2 (dopamine receptor D2): D(2) dopamine receptor
- HTR2A (5-hydroxytryptamine receptor 2A): 5-hydroxytryptamine receptor 2A

Complex: DRD2-HTR2A complex
Functions: G protein-coupled receptor signaling pathway; serotonin receptor signaling pathway; G protein-coupled dopamine receptor signaling pathway; chemical synaptic transmission
Disease: Alterations in either serotonin or dopamine neurotransmission have been implicated in many human neurological and psychiatric disorders, including depression, anxiety and schizophrenia (PMID: 20831885).
Drugs: Typical 5-HT2AR (DOI and ketanserin) and D2R (quinpirol and butaclamol) ligands display distinct actions depending on the receptor combination. In the case of 5-HT2AR homo-dimers, the agonist DOI increased the level of FRET efficiency, while the antagonist ketanserin decreased the basal energy transfer value. Opposite effects were observed when the influence of ligands on hetero-complexes of 5-HT2AR and D2R was investigated. Agonists (DOI and quinpirol) decreased the FRET value while antagonists (ketanserin and butaclamol) increased the FRET value (PMID: 20831885). The serotonin 5-HT(2A) receptors form homo- and hetero-dimers with the dopamine D(2) receptors and polymorphism H452Y within the 5-HT(2A) receptor, implicated as a cause of altered response to antipsychotic treatment, disturbs both processes. Clozapine affected the hetero-dimers (5-HT(2A)H452Y/D(2)) complexes and increased the otherwise weakened dimerization to the value observed for combination of both wild type receptors, and had no effect on the serotonin receptor homo-dimers (5-HT(2A)H452Y/5-HT(2A)), while haloperidol has restored the weakened interaction within homo-complexes and did not effect the hetero-complexes. The obtained data suggest that H452Y polymorphism has an influence not only on the level of constitutive oligomerization of investigated receptors but also it changes their pharmacological properties within both homo- and hetero-complexes (PMID: 21496455).
